MNXR108474: 11beta-hydroxyprogesterone,NADPH-hemoprotein reductase:oxygen oxidoreductase (21-hydroxylating)

Reaction: 11beta-hydroxyprogesterone (MNXM1369116) + [Reduced NADPH---hemoprotein reductase] (MNXM728239) + O2 (MNXM735438) = [Oxidized NADPH---hemoprotein reductase] (MNXM729103) + corticosterone (MNXM730568) + H2O (WATER)
Not balanced or not checked.
Compounds:
- 11beta-hydroxyprogesterone (MNXM1369116; chebi:28247), C21H30O3, charge 0, SMILES CC(=O)[C@H]1CC[C@H]2[C@@H]3CCC4=CC(=O)CC[C@]4(C)[C@H]3[C@@H](O)C[C@]12C
- [Reduced NADPH---hemoprotein reductase] (MNXM728239; keggC:C03024)
- O2 (MNXM735438; chebi:15379), O2, charge 0, SMILES O=O
- [Oxidized NADPH---hemoprotein reductase] (MNXM729103; keggC:C03161)
- corticosterone (MNXM730568; chebi:16827), C21H30O4, charge 0, SMILES C[C@]12C[C@H](O)[C@H]3[C@@H](CCC4=CC(=O)CC[C@@]43C)[C@@H]1CC[C@@H]2C(=O)CO
- H2O (WATER; mnx:WATER), H2O, charge 0, SMILES [H]O[H]
EC numbers: 1.14.14.16 (steroid 21-monooxygenase)

The same reaction in each source database:
- KEGG R03849 (11beta-hydroxyprogesterone,NADPH-hemoprotein reductase:oxygen oxidoreductase (21-hydroxylating)): 11beta-Hydroxyprogesterone + [Reduced NADPH---hemoprotein reductase] + Oxygen <=> Corticosterone + [Oxidized NADPH---hemoprotein reductase] + H2O
